EC 2.3.1.214, pelargonidin 3-O-(6-caffeoylglucoside) 5-O-(6-O-malonylglucoside) 4'''-malonyltransferase (SABIO-RK enzyme)
Other names: malonyl-CoA:4'''-demalonylsalvianin 4'''-O-malonyltransferase; malonyl-CoA:anthocyanin 5-glucoside 4'''-O-malonyltransferase
Class: Transferases > Acyltransferases > Acyltransferases

Reactions measured:
- Malonyl-CoA + 4'''-Demalonylsalvianin <-> Coenzyme A + Salvianin